The colitis-associated cancer pathway in inflammatory bowel disease
From Crypts to Cancer: A Holistic Perspective on Colorectal Carcinogenesis and Therapeutic Strategies. Ehsan Gharib, et al. Int J Mol Sci. 2024 Sep;25(17). PMC11395697, F4

Model of the colitis-associated cancer pathway in inflammatory bowel disease. The figure depicts the multistage process by which chronic intestinal inflammation can lead to colorectal carcinoma development in the context of inflammatory bowel disease. The pathway is initiated by recurrent episodes of mucosal injury and inflammation in conditions such as ulcerative colitis (UC) or Crohn’s disease (CD). Prolonged inflammatory cell infiltration and cytokine/growth factor release results in accumulation of DNA damage and mutations in genes such as tumor suppressors (e.g., TP53) and oncogenes involved in Wnt/β-catenin signaling. Epigenetic alterations including DNA methylation changes also occur. This contributes to dysregulated epithelial proliferation and dysplasia. Immune system modulation favors an immunosuppressive microenvironment conducive to tumor growth. Through additional genetic and epigenetic changes, low- and high-grade dysplasia may develop, eventually progressing to adenocarcinoma, squamous cell carcinoma, or small cell carcinoma subtypes—the colitis-associated cancers (CAC). Figure created using BioRender

Possible Homo sapiens genes, matched automatically to the figure's text: STAT3, APC, TP53
